Type: synthetic organic

Targets:
1. KCa1.1 [KCNMA1] (activator; pEC50 6.4; human; PMID 17636045)
2. KCa1.1 [KCNMA1] (activator; pEC50 4.7-5.0; human; PMID 17636045)

Ligand: NS11021